Possible Homo sapiens genes, matched automatically to the figure's text: FHL2, STK24, MECP2, TES, DLAT, ZMPSTE24, DLD, NDUFB10, NPTN, HIBADH, FERMT2

Caption: STRING diagram representing protein interaction pathway derived from the 77 proteins quantified in at least 80% of OCT and in none FFPE samples. The average local clustering coefficient as reported by STRING is 0.478. Proteins in blue belong to the TCA cycle and respiratory electron transport and proteins in green belong to the Membrane Trafficking (Reactome Pathways). Proteins in red belong to the Mitochondrial part (Cellular Component GO). Obtained from STRING v11 web-based software (https://string-db.org/).
Paper: Proteomic comparison between different tissue preservation methods for identification of promising biomarkers of urothelial bladder cancer. Alberto Valdés, et al. Sci Rep. 2021;11:7595. PMC8027873, F2
Pathway figure: STRING diagram representing protein interaction pathway derived from the 77 proteins quantified in at least 80% of OCT and in none FFPE samples
